Pyruvate fermentation to lactate in Gillichthys mirabilis (Long-jawed mudsucker)

Class: Fermentation

Sub-pathway: (S)-lactate from pyruvate
Step 1 of 1: L-lactate dehydrogenase A chain, gene ldha, UniProt P69083, EC 1.1.1.27
  (S)-lactate + NAD(+) <=> pyruvate + NADH + H(+) [RHEA:23444]
  Location: Cytoplasm
  Evidence for the pathway: by similarity
